A biochemical reaction

Equation:
ATP + L-Glutamate + Ethylamine <=> ADP + Orthophosphate + N5-Ethyl-L-glutamine

Compounds:
- ATP (C00002, C10H16N5O13P3)
- ADP (C00008, C10H15N5O10P2)
- Orthophosphate (C00009, H3PO4)
- L-Glutamate (C00025, C5H9NO4)
- Ethylamine (C00797, C2H7N)
- N5-Ethyl-L-glutamine (C01047, C7H14N2O3)

Substrate-product pairs:
- ATP / ADP (RC00002)
- L-Glutamate / N5-Ethyl-L-glutamine (RC00090)
- Ethylamine / N5-Ethyl-L-glutamine (RC00096)

The reaction described above: L-glutamate:ethylamine ligase (ADP-forming)
KEGG reaction R02929

Enzymes:
- glutamate---ethylamine ligase (EC 6.3.1.6)

Cross-references:
- RHEA: 20528
